Organism: Homo sapiens

Regulation collected from pathway and interaction resources:
[this gene product] ([this gene product]) acts on [this gene product] [HPRD, SPIKE; PMID 16357834, 15944191]
[this gene product] ([this gene product]) induces transcription of [this gene product] [ExTRI, Pavlidis2021; PMID 15944191, 19862821, 9778044]
MYC (Myc proto-oncogene protein) induces transcription of [this gene product] [TRRUST, DoRothEA confidence D; PMID 20618946]
PBX1 (Pre-B-cell leukemia transcription factor 1) induces transcription of [this gene product] [ExTRI, Pavlidis2021; PMID 15944191]
PRDM13 (PR domain zinc finger protein 13) represses transcription of [this gene product] [ExTRI, NTNU.Curated; PMID 23639443]
RBPJ (Recombining binding protein suppressor of hairless) represses transcription of [this gene product] [TFactS; PMID 15979417]
Binding partners, no direction known: MEIS1 [HINT, HPRD; PMID 16357834, 19559479, 11342305]; PPP1CC [HINT, SPIKE; PMID 19250647, 9009195]

Intercellular roles and location: intracellular

Target: TLX1
Identifier: P31314
Protein name: T-cell leukemia homeobox protein 1